Pathway: 2-deoxy-D-ribose 1-phosphate degradation
Organism: Limosilactobacillus reuteri (strain DSM 20016) (Lactobacillus reuteri)

Class: Carbohydrate degradation

Sub-pathway: D-glyceraldehyde 3-phosphate and acetaldehyde from 2-deoxy-alpha-D-ribose 1-phosphate
Step 1 of 2: Phosphopentomutase, gene deoB (Lreu_0112), UniProt A5VHR0, EC 5.4.2.7
  2-deoxy-alpha-D-ribose 1-phosphate = 2-deoxy-D-ribose 5-phosphate [RHEA:27658]
  alpha-D-ribose 1-phosphate = D-ribose 5-phosphate [RHEA:18793]
  Cofactors: Mn(2+)
  Location: Cytoplasm
  Function: Isomerase that catalyzes the conversion of deoxy-ribose 1-phosphate (dRib-1-P) and ribose 1-phosphate (Rib-1-P) to deoxy-ribose 5-phosphate (dRib-5-P) and ribose 5-phosphate (Rib-5-P), respectively.
  Evidence for the pathway: by sequence model
